Organism: Homo sapiens
Source: CancerGeneCensus, tissue type

Members (39):
- ARAF, ASXL2, ATR, B2M, BCORL1, BLM, BRCA2, BRIP1, CCND1, CHD2, CTNNA1, EED, EP300, FADD, FAT1, FAT4, FBXW7, FGFR3, HIP1, IKZF3, KDM6A, LEF1, LRP1B, MAPK1, MYC, NBEA, NFKBIE, NOTCH1, NOTCH2, NRAS, PCM1, PRPF40B, RAD17, RAD21, RHOA, STAG1, STAT5B, TPM3, UBR5

Category: E;L